NRADDP (Homo sapiens): relations recorded in Comparative Toxicogenomics Database

NRADDP is affected by aristolochic acid A [PMID 33212167]; pentanal [PMID 26079696]; valproic acid [PMID 29154799].